Target: LONRF3
Organism: Homo sapiens
Identifier: Q496Y0
Protein name: LON peptidase N-terminal domain and RING finger protein 3

Regulation collected from pathway and interaction resources:
1. BIRC6+RPS27A complex activates LONRF3 [SIGNOR; PMID 34199813]
2. BIRC6+UBA52 complex activates LONRF3 [SIGNOR; PMID 34199813]
3. BIRC6+UBB complex activates LONRF3 [SIGNOR; PMID 34199813]
4. BIRC6+UBC complex activates LONRF3 [SIGNOR; PMID 34199813]
5. RPS27A+UBE2A complex activates LONRF3 [SIGNOR; PMID 34199813]
6. RPS27A+UBE2B complex activates LONRF3 [SIGNOR; PMID 34199813]
7. RPS27A+UBE2C complex activates LONRF3 [SIGNOR; PMID 34199813]
8. RPS27A+UBE2D1 complex activates LONRF3 [SIGNOR; PMID 34199813]
9. RPS27A+UBE2D2 complex activates LONRF3 [SIGNOR; PMID 34199813]
10. RPS27A+UBE2D3 complex activates LONRF3 [SIGNOR; PMID 34199813]
11. RPS27A+UBE2D4 complex activates LONRF3 [SIGNOR; PMID 34199813]
12. RPS27A+UBE2E1 complex activates LONRF3 [SIGNOR; PMID 34199813]
13. RPS27A+UBE2E2 complex activates LONRF3 [SIGNOR; PMID 34199813]
14. RPS27A+UBE2E3 complex activates LONRF3 [SIGNOR; PMID 34199813]
15. RPS27A+UBE2G1 complex activates LONRF3 [SIGNOR; PMID 34199813]
16. RPS27A+UBE2G2 complex activates LONRF3 [SIGNOR; PMID 34199813]
17. RPS27A+UBE2H complex activates LONRF3 [SIGNOR; PMID 34199813]
18. RPS27A+UBE2I complex activates LONRF3 [SIGNOR; PMID 34199813]
19. RPS27A+UBE2J1 complex activates LONRF3 [SIGNOR; PMID 34199813]
20. RPS27A+UBE2J2 complex activates LONRF3 [SIGNOR; PMID 34199813]
21. RPS27A+UBE2K complex activates LONRF3 [SIGNOR; PMID 34199813]
22. RPS27A+UBE2L3 complex activates LONRF3 [SIGNOR; PMID 34199813]
23. RPS27A+UBE2L5 complex activates LONRF3 [SIGNOR; PMID 34199813]
24. RPS27A+UBE2L6 complex activates LONRF3 [SIGNOR; PMID 34199813]
25. RPS27A+UBE2M complex activates LONRF3 [SIGNOR; PMID 34199813]
26. RPS27A+UBE2N complex activates LONRF3 [SIGNOR; PMID 34199813]
27. RPS27A+UBE2NL complex activates LONRF3 [SIGNOR; PMID 34199813]
28. RPS27A+UBE2Q1 complex activates LONRF3 [SIGNOR; PMID 34199813]
29. RPS27A+UBE2Q2 complex activates LONRF3 [SIGNOR; PMID 34199813]
30. RPS27A+UBE2R2 complex activates LONRF3 [SIGNOR; PMID 34199813]
31. RPS27A+UBE2S complex activates LONRF3 [SIGNOR; PMID 34199813]
32. RPS27A+UBE2T complex activates LONRF3 [SIGNOR; PMID 34199813]
33. RPS27A+UBE2U complex activates LONRF3 [SIGNOR; PMID 34199813]
34. RPS27A+UBE2V1 complex activates LONRF3 [SIGNOR; PMID 34199813]
35. RPS27A+UBE2V2 complex activates LONRF3 [SIGNOR; PMID 34199813]
36. RPS27A+UBE2W complex activates LONRF3 [SIGNOR; PMID 34199813]
37. RPS27A+UBE2Z complex activates LONRF3 [SIGNOR; PMID 34199813]
38. UBA52+UBE2A complex activates LONRF3 [SIGNOR; PMID 34199813]
39. UBA52+UBE2B complex activates LONRF3 [SIGNOR; PMID 34199813]
40. UBA52+UBE2C complex activates LONRF3 [SIGNOR; PMID 34199813]
41. UBA52+UBE2D1 complex activates LONRF3 [SIGNOR; PMID 34199813]
42. UBA52+UBE2D2 complex activates LONRF3 [SIGNOR; PMID 34199813]
43. UBA52+UBE2D3 complex activates LONRF3 [SIGNOR; PMID 34199813]
44. UBA52+UBE2D4 complex activates LONRF3 [SIGNOR; PMID 34199813]
45. UBA52+UBE2E1 complex activates LONRF3 [SIGNOR; PMID 34199813]
46. UBA52+UBE2E2 complex activates LONRF3 [SIGNOR; PMID 34199813]
47. UBA52+UBE2E3 complex activates LONRF3 [SIGNOR; PMID 34199813]
48. UBA52+UBE2G1 complex activates LONRF3 [SIGNOR; PMID 34199813]
49. UBA52+UBE2G2 complex activates LONRF3 [SIGNOR; PMID 34199813]
50. UBA52+UBE2H complex activates LONRF3 [SIGNOR; PMID 34199813]
51. UBA52+UBE2I complex activates LONRF3 [SIGNOR; PMID 34199813]
52. UBA52+UBE2J1 complex activates LONRF3 [SIGNOR; PMID 34199813]
53. UBA52+UBE2J2 complex activates LONRF3 [SIGNOR; PMID 34199813]
54. UBA52+UBE2K complex activates LONRF3 [SIGNOR; PMID 34199813]
55. UBA52+UBE2L3 complex activates LONRF3 [SIGNOR; PMID 34199813]
56. UBA52+UBE2L5 complex activates LONRF3 [SIGNOR; PMID 34199813]
57. UBA52+UBE2L6 complex activates LONRF3 [SIGNOR; PMID 34199813]
58. UBA52+UBE2M complex activates LONRF3 [SIGNOR; PMID 34199813]
59. UBA52+UBE2N complex activates LONRF3 [SIGNOR; PMID 34199813]
60. UBA52+UBE2NL complex activates LONRF3 [SIGNOR; PMID 34199813]
61. UBA52+UBE2Q1 complex activates LONRF3 [SIGNOR; PMID 34199813]
62. UBA52+UBE2Q2 complex activates LONRF3 [SIGNOR; PMID 34199813]
63. UBA52+UBE2R2 complex activates LONRF3 [SIGNOR; PMID 34199813]
64. UBA52+UBE2S complex activates LONRF3 [SIGNOR; PMID 34199813]
65. UBA52+UBE2T complex activates LONRF3 [SIGNOR; PMID 34199813]
66. UBA52+UBE2U complex activates LONRF3 [SIGNOR; PMID 34199813]
67. UBA52+UBE2V1 complex activates LONRF3 [SIGNOR; PMID 34199813]
68. UBA52+UBE2V2 complex activates LONRF3 [SIGNOR; PMID 34199813]
69. UBA52+UBE2W complex activates LONRF3 [SIGNOR; PMID 34199813]
70. UBA52+UBE2Z complex activates LONRF3 [SIGNOR; PMID 34199813]
71. UBB+UBE2A complex activates LONRF3 [SIGNOR; PMID 34199813]
72. UBB+UBE2B complex activates LONRF3 [SIGNOR; PMID 34199813]
73. UBB+UBE2C complex activates LONRF3 [SIGNOR; PMID 34199813]
74. UBB+UBE2D1 complex activates LONRF3 [SIGNOR; PMID 34199813]
75. UBB+UBE2D2 complex activates LONRF3 [SIGNOR; PMID 34199813]
76. UBB+UBE2D3 complex activates LONRF3 [SIGNOR; PMID 34199813]
77. UBB+UBE2D4 complex activates LONRF3 [SIGNOR; PMID 34199813]
78. UBB+UBE2E1 complex activates LONRF3 [SIGNOR; PMID 34199813]
79. UBB+UBE2E2 complex activates LONRF3 [SIGNOR; PMID 34199813]
80. UBB+UBE2E3 complex activates LONRF3 [SIGNOR; PMID 34199813]
81. UBB+UBE2G1 complex activates LONRF3 [SIGNOR; PMID 34199813]
82. UBB+UBE2G2 complex activates LONRF3 [SIGNOR; PMID 34199813]
83. UBB+UBE2H complex activates LONRF3 [SIGNOR; PMID 34199813]
84. UBB+UBE2I complex activates LONRF3 [SIGNOR; PMID 34199813]
85. UBB+UBE2J1 complex activates LONRF3 [SIGNOR; PMID 34199813]
86. UBB+UBE2J2 complex activates LONRF3 [SIGNOR; PMID 34199813]
87. UBB+UBE2K complex activates LONRF3 [SIGNOR; PMID 34199813]
88. UBB+UBE2L3 complex activates LONRF3 [SIGNOR; PMID 34199813]
89. UBB+UBE2L5 complex activates LONRF3 [SIGNOR; PMID 34199813]
90. UBB+UBE2L6 complex activates LONRF3 [SIGNOR; PMID 34199813]
91. UBB+UBE2M complex activates LONRF3 [SIGNOR; PMID 34199813]
92. UBB+UBE2N complex activates LONRF3 [SIGNOR; PMID 34199813]
93. UBB+UBE2NL complex activates LONRF3 [SIGNOR; PMID 34199813]
94. UBB+UBE2Q1 complex activates LONRF3 [SIGNOR; PMID 34199813]
95. UBB+UBE2Q2 complex activates LONRF3 [SIGNOR; PMID 34199813]
96. UBB+UBE2R2 complex activates LONRF3 [SIGNOR; PMID 34199813]
97. UBB+UBE2S complex activates LONRF3 [SIGNOR; PMID 34199813]
98. UBB+UBE2T complex activates LONRF3 [SIGNOR; PMID 34199813]
99. UBB+UBE2U complex activates LONRF3 [SIGNOR; PMID 34199813]
100. UBB+UBE2V1 complex activates LONRF3 [SIGNOR; PMID 34199813]
101. UBB+UBE2V2 complex activates LONRF3 [SIGNOR; PMID 34199813]
102. UBB+UBE2W complex activates LONRF3 [SIGNOR; PMID 34199813]
103. UBB+UBE2Z complex activates LONRF3 [SIGNOR; PMID 34199813]
104. UBC+UBE2A complex activates LONRF3 [SIGNOR; PMID 34199813]
105. UBC+UBE2B complex activates LONRF3 [SIGNOR; PMID 34199813]
106. UBC+UBE2C complex activates LONRF3 [SIGNOR; PMID 34199813]
107. UBC+UBE2D1 complex activates LONRF3 [SIGNOR; PMID 34199813]
108. UBC+UBE2D2 complex activates LONRF3 [SIGNOR; PMID 34199813]
109. UBC+UBE2D3 complex activates LONRF3 [SIGNOR; PMID 34199813]
110. UBC+UBE2D4 complex activates LONRF3 [SIGNOR; PMID 34199813]
111. UBC+UBE2E1 complex activates LONRF3 [SIGNOR; PMID 34199813]
112. UBC+UBE2E2 complex activates LONRF3 [SIGNOR; PMID 34199813]
113. UBC+UBE2E3 complex activates LONRF3 [SIGNOR; PMID 34199813]
114. UBC+UBE2G1 complex activates LONRF3 [SIGNOR; PMID 34199813]
115. UBC+UBE2G2 complex activates LONRF3 [SIGNOR; PMID 34199813]
116. UBC+UBE2H complex activates LONRF3 [SIGNOR; PMID 34199813]
117. UBC+UBE2I complex activates LONRF3 [SIGNOR; PMID 34199813]
118. UBC+UBE2J1 complex activates LONRF3 [SIGNOR; PMID 34199813]
119. UBC+UBE2J2 complex activates LONRF3 [SIGNOR; PMID 34199813]
120. UBC+UBE2K complex activates LONRF3 [SIGNOR; PMID 34199813]
121. UBC+UBE2L3 complex activates LONRF3 [SIGNOR; PMID 34199813]
122. UBC+UBE2L5 complex activates LONRF3 [SIGNOR; PMID 34199813]
123. UBC+UBE2L6 complex activates LONRF3 [SIGNOR; PMID 34199813]
124. UBC+UBE2M complex activates LONRF3 [SIGNOR; PMID 34199813]
125. UBC+UBE2N complex activates LONRF3 [SIGNOR; PMID 34199813]
126. UBC+UBE2NL complex activates LONRF3 [SIGNOR; PMID 34199813]
127. UBC+UBE2Q1 complex activates LONRF3 [SIGNOR; PMID 34199813]
128. UBC+UBE2Q2 complex activates LONRF3 [SIGNOR; PMID 34199813]
129. UBC+UBE2R2 complex activates LONRF3 [SIGNOR; PMID 34199813]
130. UBC+UBE2S complex activates LONRF3 [SIGNOR; PMID 34199813]
131. UBC+UBE2T complex activates LONRF3 [SIGNOR; PMID 34199813]
132. UBC+UBE2U complex activates LONRF3 [SIGNOR; PMID 34199813]
133. UBC+UBE2V1 complex activates LONRF3 [SIGNOR; PMID 34199813]
134. UBC+UBE2V2 complex activates LONRF3 [SIGNOR; PMID 34199813]
135. UBC+UBE2W complex activates LONRF3 [SIGNOR; PMID 34199813]
136. UBC+UBE2Z complex activates LONRF3 [SIGNOR; PMID 34199813]

Intercellular roles and location: intracellular